Targets of PPG1
Saccharomyces cerevisiae S288C, Saccharomyces Genome Database

Regulator gene: YNR032W, putative serine/threonine-protein kinase PPG1

Repressed targets (1):
- ATG32 (YIL146C), mitophagy protein ATG32: Western blot, cellular respiration
